Organism: Bos taurus
Type: enzyme
EC: 1.14.14.16
General function: Secondary metabolites biosynthesis, transport and catabolism
Specific function: Specifically catalyzes the 21-hydroxylation of steroids. Required for the adrenal synthesis of mineralocorticoids and glucocorticoids.

Reactions
11b-Hydroxyprogesterone + Oxygen + Reduced acceptor => Corticosterone + Water + Acceptor
21-Deoxycortisol + Oxygen + Reduced acceptor => Cortisol + Water + Acceptor
Progesterone + Oxygen + Reduced acceptor => Deoxycorticosterone + Water + Acceptor
17-Hydroxyprogesterone + Oxygen + Reduced acceptor => Cortexolone + Water + Acceptor

Associated metabolites
Iron; Heme

Pathways
Steroidogenesis (SMP0087238)

Protein: Steroid 21-hydroxylase (gene CYP21, UniProt P00191, BMDBP00060)